Type: phenotype
Organism: Homo sapiens

Curated causal relations that act on it:
ACADM (Medium-chain specific acyl-CoA dehydrogenase, mitochondrial) up-regulates [this phenotype] (indirect).
  Evidence (PMID 28974683; Homo sapiens, THP-1 cell): This truncated PPARγ translocates to mitochondria, where it directly interacts with medium-chain acyl-CoA dehydrogenase (MCAD). This binding event attenuates MCAD activity and inhibits fatty acid oxidation

CPT1A (Carnitine O-palmitoyltransferase 1, liver isoform) up-regulates the activity of [this phenotype] (indirect).
  Evidence (PMID 31900483; Homo sapiens): As the key rate-limiting enzyme of FAO, carnitine palmitoyltransferase I (CPT1) regulates FAO and facilitates adaptation to the environment, both in health and in disease, including cancer. The CPT1 family of proteins contains 3 isoforms: CPT1A, CPT1B, and CPT1C. This review focuses on CPT1A, the liver isoform that catalyzes the rate-limiting step of converting acyl-coenzyme As into acyl-carnitines, which can then cross membranes to get into the mitochondria

PPARA (Peroxisome proliferator-activated receptor alpha) up-regulates [this phenotype] (indirect).
  Evidence (PMID 18836859; Homo sapiens, skeletal muscle, kidney): PPAR-α is predominantly expressed in the liver and skeletal muscles, participating in fatty-acids catabolism. PPAR-α also activates fatty-acid oxidation in the kidney, skeletal muscles, and heart

Regulated entity: Fatty_acid_oxidation
Identifier: SIGNOR-PH129